Relations of Homo sapiens MIR1827 in Comparative Toxicogenomics Database, through Pathway Commons

MIR1827 is affected by Radon [PMID 23294299].